ATAD5 (ATPase family, AAA domain containing 5)
Signalling relations curated in SPIKE. Organism: Homo sapiens.

Upstream: ATM regulates (effect not stated) ATAD5 by phosphorylation [Matsuoka 2007, PMID 17525332]